MNXR188037: reaction in the MetaNetX namespace

Reaction: adenosylcob(III)alamin (MNXM1104551) + RH (MNXM730255) = adenosylcob(III)alamin-[corrinoid adenosyltranferase] (MNXM743792)
Not balanced or not checked.
Compounds:
- adenosylcob(III)alamin (MNXM1104551; chebi:18408), C72H100CoN18O17P, charge 0, SMILES CC1=CC2=C(C=C1C)[N+]1=CN2[C@H]2O[C@H](CO)[C@@H](OP(=O)([O-])O[C@H](C)CNC(=O)CC[C@@]3(C)C4=C(C)C5=[N+]6C(=CC7=[N+]8C(=C(C)C9=[N+]%10[C@@](C)([C@@H]([C@@H]3CC(N)=O)N4[Co-3]168%10C[C@H]1O[C@@H](N3C=NC4=C3N=CN=C4N)[C@H](O)[C@@H]1O)[C@@](C)(CC(N)=O)[C@@H]9CCC(N)=O)[C@@](C)(CC(N)=O)[C@@H]7CCC(N)=O)C(C)(C)[C@@H]5CCC(N)=O)[C@H]2O
- RH (MNXM730255; seedM:cpd11855), *, charge 0, SMILES [*]
- adenosylcob(III)alamin-[corrinoid adenosyltranferase] (MNXM743792; metacycM:B12-Corrinoid-Adenosyltranferase), C72H100CoN18O17P*, charge 0, SMILES [*].CC1=C(C)C=C2C(=C1)N=CN2[C@H]1O[C@H](CO)[C@@H](OP(=O)([O-])O[C@@H](C)CNC(=O)CC[C@]2(C)C3=C(C)C4=[N+]5C(=CC6=[N+]7C(=C(C)C8=[N+]9[C@@](C)([C@@H]([C@@H]2CC(N)=O)N3[Co-2]579C[C@H]2O[C@@H](N3C=NC5=C(N)N=CN=C53)[C@H](O)[C@@H]2O)[C@@](C)(CC(N)=O)[C@@H]8CCC(N)=O)[C@@](C)(CC(N)=O)[C@@H]6CCC(N)=O)C(C)(C)[C@@H]4CCC(N)=O)[C@H]1O

The same reaction in each source database:
- ModelSEED rxn48497: B12-Corrinoid-Adenosyltranferase = Calomide + RH
